MNXR190103: 3-ketoacyl-CoA thiolase

Reaction: decanoyl-CoA + acetyl-CoA = 3-oxododecanoyl-CoA + CoA
Mass and charge balanced.
EC numbers: 2.3.1.16 (acetyl-CoA C-acyltransferase); 2.3.1.9 (acetyl-CoA C-acetyltransferase)

The same reaction in each source database:
- BiGG ACACT10 (3-ketoacyl-CoA thiolase): Acetyl-CoA + Decanoyl-CoA (n-C10:0CoA) = 3-Oxododecanoyl-CoA + Coenzyme A
- BiGG ACACT5m (Acetyl-CoA C-acyltransferase (C12:0)): Coenzyme A + 3-Oxododecanoyl-CoA = Acetyl-CoA + Decanoyl-CoA (n-C10:0CoA)
- BiGG ACACT5p (Acetyl CoA C acyltransferase decanoyl CoA peroxisomal): Acetyl-CoA + Decanoyl-CoA (n-C10:0CoA) = 3-Oxododecanoyl-CoA + Coenzyme A
- BiGG ACACT5r (Acetyl-CoA C-acyltransferase (decanoyl-CoA) (r)): 3-Oxododecanoyl-CoA + Coenzyme A = Acetyl-CoA + Decanoyl-CoA (n-C10:0CoA)
- KEGG R04742 (decanoyl-CoA:acetyl-CoA C-acyltransferase): Decanoyl-CoA + Acetyl-CoA <=> CoA + 3-Oxododecanoyl-CoA
- MetaCyc RXN-14274 (decanoyl-CoA C-acyltransferase): decanoyl-CoA + acetyl-CoA <= 3-oxododecanoyl-CoA + coenzyme A
- Rhea 31183: decanoyl-CoA + acetyl-CoA = 3-oxododecanoyl-CoA + CoA
- SABIO-RK 4398: Acetyl-CoA + Decanoyl-CoA = Coenzyme A + 3-Oxododecanoyl-CoA
- ModelSEED rxn03243 (Decanoyl-CoA:acetyl-CoA C-acyltransferase; 3-ketoacyl-CoA thiolase; 3oxoacyl-coa thiolase (c12:0); R04742; acetyl-CoA C-acyltransferase (decanoyl-CoA); acetyl-CoA C-acyltransferase (decanoyl-CoA) (r); decanoyl-CoA C-acyltransferase): Acetyl-CoA + Decanoyl-CoA = CoA + 3-Oxododecanoyl-CoA
- ModelSEED rxn19970 (Decanoyl-CoA:acetyl-CoA C-acyltransferase; 3-ketoacyl-CoA thiolase; 3oxoacyl-coa thiolase (c12:0); acetyl-CoA C-acyltransferase (decanoyl-CoA); acetyl-CoA C-acyltransferase (decanoyl-CoA) (r); decanoyl-CoA C-acyltransferase; rxn824_m): Acetyl-CoA + Decanoyl-CoA = CoA + 3-Oxododecanoyl-CoA
- ModelSEED rxn19982 (acetyl-CoA C-acyltransferase (decanoyl-CoA), peroxisomal; 3-ketoacyl-CoA thiolase; 3oxoacyl-coa thiolase (c12:0); ACACT5p; Decanoyl-CoA:acetyl-CoA C-acyltransferase; acetyl-CoA C-acyltransferase (decanoyl-CoA); acetyl-CoA C-acyltransferase (decanoyl-CoA) (r); decanoyl-CoA C-acyltransferase): CoA + 3-Oxododecanoyl-CoA = Acetyl-CoA + Decanoyl-CoA
- VMH ACACT5p: Coenzyme A + 3-Oxododecanoyl-CoA => Acetyl-CoA + Decanoyl-CoA (n-C10:0CoA)
- VMH ACACT5r: Acetyl-CoA + Decanoyl-CoA (n-C10:0CoA) => Coenzyme A + 3-Oxododecanoyl-CoA
- VMH r0724: Acetyl-CoA + Decanoyl-CoA (n-C10:0CoA) => Coenzyme A + 3-Oxododecanoyl-CoA
